MNXR157246: Fatty acid CoA thioesterase nonanoate

Reaction: Nonanoyl CoA + H2O = nonanoate + CoA
Not balanced or not checked.
Compounds:
- Nonanoyl CoA (MNXM1093438; biggM:nonacoa)
- H2O (WATER; mnx:WATER), H2O, charge 0, SMILES [H]O[H]
- nonanoate (MNXM12480; chebi:32361), C9H17O2, charge -1, SMILES CCCCCCCCC(=O)[O-]
- CoA (MNXM727276; chebi:57287), C21H32N7O16P3S, charge -4, SMILES CC(C)(COP(=O)([O-])OP(=O)([O-])OC[C@H]1O[C@@H](N2C=NC3=C2N=CN=C3N)[C@H](O)[C@@H]1OP(=O)([O-])[O-])[C@@H](O)C(=O)NCCC(=O)NCCS

The same reaction in each source database:
- BiGG FACOAE90 (Fatty acid CoA thioesterase nonanoate): Coenzyme A + H+ + Nonanoate C9H17O2 = H2O H2O + Nonanoyl CoA
